Organism: Saccharolobus islandicus (strain L.S.2.15 / Lassen #1) (Sulfolobus islandicus)

Sub-pathway: riboflavin from 2-hydroxy-3-oxobutyl phosphate and 5-amino-6-(D-ribitylamino)uracil
Step 1 of 2: 6,7-dimethyl-8-ribityllumazine synthase, gene ribH (LS215_1831), UniProt C3MR14, EC 2.5.1.78
  (2S)-2-hydroxy-3-oxobutyl phosphate + 5-amino-6-(D-ribitylamino)uracil = 6,7-dimethyl-8-(1-D-ribityl)lumazine + phosphate + 2 H2O + H(+) [RHEA:26152]
  Function: Catalyzes the formation of 6,7-dimethyl-8-ribityllumazine by condensation of 5-amino-6-(D-ribitylamino)uracil with 3,4-dihydroxy-2-butanone 4-phosphate. This is the penultimate step in the biosynthesis of riboflavin.
  Evidence for the pathway: by sequence model

Pathway: riboflavin biosynthesis (cofactor biosynthesis) in Saccharolobus islandicus (strain L.S.2.15 / Lassen #1) (Sulfolobus islandicus).
